OptFlux repository model iSR432: genome-scale metabolic model of an organism that the file does not name

The model has 581 reactions, 583 metabolites and 0 genes. Metabolites by compartment: cytosol 526, extraorganism 57.

Subsystems (reactions, genes):
- Reactions with no subsystem: 83, 0
- Nucleotides: 30, 0
- purine metabolism: 24, 0
- pyrimidine metabolism: 22, 0
- Transport, Extracellular: 22, 0
- Cofactor and Prosthetic Group Biosynthesis: 17, 0
- pyruvate metabolism: 14, 0
- branched-chain amino acids: 14, 0
- SourceFlux: 13, 0
- glycolysis: 12, 0
- Tyrosine, Tryptophan, and Phenylalanine Metabolism: 12, 0
- folate synthesis: 11, 0
- aromatic amino acid synthesis: 10, 0
- cell envelope: 10, 0
- arginine and proline: 10, 0
- histidine metabolism: 9, 0
- riboflavin metabolism: 9, 0
- nad and nadp biosynthesis: 8, 0
- Nucleotide Metabolism: 8, 0
- EscapeFlux: 8, 0
- alanine and aspartate metabolism: 8, 0
- Methionine Metabolism: 7, 0
- methionine biosynthesis: 7, 0
- Nucleotide Salvage Pathway: 7, 0
- chorismate synthesis: 7, 0
- coenzyme a biosynthesis: 6, 0
- Sugar Metabolism: 6, 0
- lysine biosynthesis: 6, 0
- glycine_serine_threonine metabolism: 6, 0
- transport: 6, 0
- Alternate Carbon Metabolism: 5, 0
- Glycine and Serine Metabolism: 5, 0
- Transport: 5, 0
- Purine Catabolism: 5, 0
- sugar metabolism: 5, 0
- Arginine and Proline Metabolism: 5, 0
- tca cycle: 5, 0
- one carbon pool by folate: 5, 0
- Valine, Leucine, and Isoleucine Metabolism: 5, 0
- Purine and Pyrimidine Biosynthesis: 5, 0
- Aminosugar Metabolism: 5, 0
- pentose phosphate pathway: 4, 0
- polyamine metabolism: 4, 0
- Cysteine Metabolism: 4, 0
- glycogen metabolism: 4, 0
- Pantothenate and CoA Biosynthesis: 4, 0
- Cell Envelope Biosynthesis: 4, 0
- Pentose Phosphate Pathway: 4, 0
- Pyrimidine Catabolism: 4, 0
- cysteine biosynthesis: 4, 0
- Threonine and Lysine Metabolism: 3, 0
- Propanoate Metabolism: 3, 0
- Urea cycle/amino group metabolism: 3, 0
- glutamate metabolism: 3, 0
- proline synthesis: 3, 0
- Heme Biosynthesis: 3, 0
- Oxidative Phosphorylation: 3, 0
- glycerol and glycerol-3-p uptake and utilization: 3, 0
- Nucleotide Sugar Metabolism: 3, 0
- Vitamins and Cofactor Biosynthesis: 3, 0
- Miscellaneous: 2, 0
- Fructose and Mannose Metabolism: 2, 0
- Glutamine Metabolism: 2, 0
- Carbohydrate Metabolism: 2, 0
- NAD Metabolism: 2, 0
- Histidine Metabolism: 2, 0
- Thiamine Metabolism: 2, 0
- Methanogenesis: 2, 0
- Others: 2, 0
- Lipid and Cell Wall Metabolism: 2, 0
- Glycolysis/Gluconeogenesis: 2, 0
- Other: 2, 0
- Glyoxylate Metabolism: 1, 0
- Aminosugars Metabolism: 1, 0
- ROS Detoxification: 1, 0
- Phenylalanine metabolism: 1, 0
- Cys Biosynthesis: 1, 0
- Glyoxylate Biosynthesis 7: 1, 0
- N - others: 1, 0
- Sterol Biosynthesis: 1, 0
- Citric Acid Cycle: 1, 0
- BiomassObjective: 1, 0
- Glycine, Serine, and Threonine Metabolism: 1, 0
- Biotin Metabolism: 1, 0
- Central Metabolism: 1, 0
- Porphyrin and Chlorophyll Metabolism: 1, 0
- Pyruvate Metabolism: 1, 0
- Pyridoxine Metabolism: 1, 0
- Glyoxylate and Dicarboxylate Metabolism: 1, 0
- Anaplerotic reactions: 1, 0
- Pyrimidine Biosynthesis: 1, 0
- Putative Transporters: 1, 0
- Glutamate metabolism: 1, 0
- Salvage Pathway: 1, 0
- Fatty Acid Metabolism: 1, 0
- urea decomposition: 1, 0

Biomass reaction BiomassRxn: 0.257981 ala-L + 0.176597 arg-L + 0.218152 asn-L + 0.230279 asp-L + 0.0473897 cys-L + 0.308172 glu-L + 0.103857 gln-L + 0.270219 Glycine + 0.0577859 his-L + 0.343143 ile-L + 0.350015 leu-L + 0.327414 lys-L + 0.101532 met-L + 0.171392 phe-L + 0.137139 pro-L + 0.244439 ser-L + 0.203966 thr-L + 0.03584 trp-L + 0.170935 tyr-L + 0.287641 val-L + 0.0173667 DATP C10H12N5O12P3 + 0.00956675 DCTP C9H12N3O13P3 + 0.00956675 DGTP C10H12N5O13P3 + 0.0173667 DTTP C10H13N2O14P3 + 0.0085628 m12dg_CT + 0.0110441 d12dg_CT + 0.00663106 t12dg_CT + 0.000458142 cdlp_CT + 0.017672 pgly_CT + 0.00217459 lysylpgly_CT + 0.0562227 psetha_CT + 0.000683646 lipo1_24_CT + 0.000612248 lipo2_24_CT + 0.00181609 lipo3_24_CT + 0.00146749 lipo4_24_CT + 0.101806 peptido_CT + 0.00361829 gtca1_45_CT + 0.00234387 gtca2_45_CT + 0.00181643 gtca3_45_CT + 0.00311982 tcam_CT + 0.7063 Potassium + 0.1017 Magnesium + 0.0034 Iron (Fe3+) + 0.0032 Calcium + 0.0009 Diphosphate + 0.0162 Nicotinamide adenine dinucleotide + 0.0047 AMP C10H12N5O7P + 0.001 CMP C9H12N3O8P + 0.0009 Nicotinamide adenine dinucleotide phosphate + 0.0005 GMP C10H12N5O8P + 0.0003 CDP C9H12N3O11P2 + 0.0002 Nicotinamide adenine dinucleotide phosphate - reduced + 0.0002 GDP C10H12N5O11P2 + 0.0415 UTP C9H11N2O15P3 + 105.053 ATP C10H12N5O13P3 + 0.0394 CTP C9H12N3O14P3 + 0.0674 GTP C10H12N5O14P3 => 105.053 Phosphate + 105.053 H+ + 105.051 ADP C10H12N5O10P2